EC 3.5.2.3, dihydroorotase (SABIO-RK enzyme)
Other names: (S)-dihydroorotate amidohydrolase; carbamoylaspartic dehydrase; dihydroorotate hydrolase
Class: Hydrolases > Acting on carbon-nitrogen bonds, other than peptide bonds > In cyclic amides

Reactions measured:
- H2O + L-Dihydroorotate <-> N-Carbamoyl-L-aspartate
- H2O + L-6-Thiodihydroorotate <-> N-Carbamoyl-L-aspartate
- N-Carbamoyl-D-aspartate <-> H2O + D-Dihydroorotate
- H2O + Dihydroorotate <-> N-Carbamoyl-DL-aspartate